Organism: Homo sapiens

Complexes listed under this subunit:
Glycosylphosphatidylinsitol ethanolamine-phosphate transferase III complex: PIGF, [this subunit] [ComplexPortal, KEGG-MEDICUS; PMID 32156170, 14755292, 29484956]

Subunit: PIGO